Pathway figure: Postsurgery glucose usage shift towards pentose phosphate pathway
Paper: Conserved Metabolic Changes in Nondiabetic and Type 2 Diabetic Bariatric Surgery Patients: Global Metabolomic Pilot Study. Konrad Sarosiek, et al. J Diabetes Res. 2016;2016:3467403. PMC4736952, F3

Caption: Postsurgery glucose usage shift towards pentose phosphate pathway. All shown metabolites meet the conservative criteria of P < 0.05 and an estimated false discovery rate of less than 5% (q < 0.05).
